# HLA-DOB
Organism: Homo sapiens
Protein name: HLA class II histocompatibility antigen, DO beta chain

Receptors in cell-cell communication lists:
- CD4 (T-cell surface glycoprotein CD4): listed by CellChatDB (via LIANA), CellChatDB v2, LIANA consensus, NicheNet v2, OmniPath ligrecextra; MHC-II signalling; cell-cell contact; KEGG: hsa04514; stimulation